Glycan: (Gal)2 (Glc)1 (GlcNAc)1 (Neu5Gc)2 (Cer)1
KEGG glycan G04702

Properties:
- Mass: 1304.1 (Cer)
- Composition: (Gal)2 (Glc)1 (GlcNAc)1 (Neu5Gc)2 (Cer)1

Cross-references:
- CCSD
- GlyTouCan: G45522CT
- JCGGDB: JCGG-STR029813
